Curated chemical-gene interactions, Comparative Toxicogenomics Database
Organism: Homo sapiens

Effects on cell and tissue processes:
- [aristolochic acid I affects cellular metabolic process] which results in increased abundance of the compound, in Kidney, Cell Line (PMID 33212167)

Compound: A16886A (MeSH C000201)
